KIFAP3 (kinesin-associated protein 3)
Signalling relations curated in SPIKE. Organism: Homo sapiens.

Interacts with: RAP1GDS1 (IP) [PMID 16713569]; APC (IP) [PMID 16713569]; A2M (Y2H) [PMID 16169070]; RBFOX1 (Y2H) [PMID 16713569]; SRC (IP) [PMID 16713569]; DISC1 (Y2H) [PMID 17043677, 17145710]; SMC3 (IP) [PMID 16713569]; KIF3B (IP) [PMID 16713569]; MAP3K10 (IP) [PMID 16713569]